Organism: Xanthomonas oryzae pv. oryzae (strain PXO99A)

Sub-pathway: D-glyceraldehyde 3-phosphate and glycerone phosphate from D-glucose
Step 2 of 4: Glucose-6-phosphate isomerase, gene pgi (PXO_00687), UniProt B2SJM1, EC 5.3.1.9
  alpha-D-glucose 6-phosphate = beta-D-fructose 6-phosphate [RHEA:11816]
  Location: Cytoplasm
  Evidence for the pathway: by sequence model

Sub-pathway: D-glyceraldehyde 3-phosphate from glycerone phosphate
Step 1 of 1: Triosephosphate isomerase, gene tpiA (PXO_01285), UniProt B2SVM1, EC 5.3.1.1
  D-glyceraldehyde 3-phosphate = dihydroxyacetone phosphate [RHEA:18585]
  Location: Cytoplasm
  Evidence for the pathway: by sequence model

Sub-pathway: pyruvate from D-glyceraldehyde 3-phosphate
Step 2 of 5: Phosphoglycerate kinase, gene pgk (PXO_02116), UniProt B2SI21, EC 2.7.2.3
  (2R)-3-phosphoglycerate + ATP = (2R)-3-phospho-glyceroyl phosphate + ADP [RHEA:14801]
  Location: Cytoplasm
  Evidence for the pathway: by sequence model
Step 3 of 5: 2,3-bisphosphoglycerate-dependent phosphoglycerate mutase, gene gpmA (PXO_04761), UniProt B2SRM8, EC 5.4.2.11
  (2R)-2-phosphoglycerate = (2R)-3-phosphoglycerate [RHEA:15901]
  Evidence for the pathway: by sequence model
Step 4 of 5: Enolase, gene eno (PXO_00171), UniProt B2SUA6, EC 4.2.1.11
  (2R)-2-phosphoglycerate = phosphoenolpyruvate + H2O [RHEA:10164]
  Cofactors: Mg(2+)
  Location: Cytoplasm. Secreted. Cell surface
  Function: Catalyzes the reversible conversion of 2-phosphoglycerate (2-PG) into phosphoenolpyruvate (PEP). It is essential for the degradation of carbohydrates via glycolysis.
  Evidence for the pathway: by sequence model

Pathway: glycolysis (carbohydrate degradation) in Xanthomonas oryzae pv. oryzae (strain PXO99A).
